Relations of Homo sapiens maltopentaose in Recon X, through Pathway Commons
These relations were computed from reaction records, so a cited paper may support only one of the underlying steps.

maltopentaose is produced from D-fructose [PMID 385176, 890964, 8528071]; D-glucopyranose [PMID 385176, 890964, 8528071]; Maltohexaose [PMID 385176, 890964, 8528071]; Maltotetraose [PMID 385176, 890964, 8528071].
maltopentaose is used to produce D-fructose [PMID 385176, 890964, 8528071]; D-glucopyranose [PMID 385176, 890964, 8528071]; Maltohexaose [PMID 385176, 890964, 8528071]; Maltotetraose [PMID 385176, 890964, 8528071].
maltopentaose reacts with D-fructose [PMID 385176, 890964, 8528071]; D-glucopyranose [PMID 385176, 890964, 8528071].